Pathway figure: Mechanical Strain Induces Transcriptomic Reprogramming of Saphenous Vein Progenitors
Paper: Mechanical Strain Induces Transcriptomic Reprogramming of Saphenous Vein Progenitors. Davide Maselli, et al. Front Cardiovasc Med. 2022;9:884031. PMC9197233, F5
Possible Homo sapiens genes, matched automatically to the figure's text: CDC42, MAP2K4, RNF111, SMAD2, SMAD3, GRB2, TFE3, VDR, MAP2, MAP2K1, NODAL, IRF7, GSC, BCL2, AMH, ZNF423, SMAD5, SMAD1, TLX2, HOXC9, PITX2

Caption: TGF-β signaling pathway map 72 h dyn vs. 72 h stat condition. Network depicting the regulation of TGF-β signaling cascade at 72 h, as represented by IPA. The values underneath each protein (when expressed in the dataset) indicate respectively the logFC and the adjusted p-value from the DE analysis between 72 h dyn and 72 h stat.
